Lncbate1 PMID:25921091
GO-CAM causal activity model. Organism: Mus musculus.

Other statements:
- Lncbate1 (located in nucleus; located in cytosol; acts upstream of or within mRNA metabolic process; acts upstream of or within brown fat cell differentiation; acts upstream of or within adaptive thermogenesis; acts upstream of or within gene expression; molecularly interacts with ribonucleoprotein complex) [co-immunoprecipitation, differential geneset expression from RNA-seq experiment (GSEA, Fisher-exact), mutant phenotype: PMID 25921091]

Gene products: Lncbate1